tinagl1 (ZFIN:ZDB-GENE-060503-240)
GO-CAM causal activity model. Organism: Danio rerio.

Annotated activities:
- tinagl1 acts causally upstream of or within embryonic viscerocranium morphogenesis [PMID 27243669]
- tinagl1 acts causally upstream of or within sprouting angiogenesis [PMID 21085487]